Simplified schematic summarizing the BMP signalling pathway and genes that have to date been shown to be mutated in PAH and demonstrating that many of these mutations encode protein involved in BMP signalling
The promise of recombinant BMP ligands and other approaches targeting BMPR-II in the treatment of pulmonary arterial hypertension. Mark L. Ormiston, et al. Glob Cardiol Sci Pract. 2015;2015(4):47. PMC4710869, F1

Simplified schematic summarizing the BMP signalling pathway and genes that have to date been shown to be mutated in PAH and demonstrating that many of these mutations encode protein involved in BMP signalling. Known mutations are numbered and in bold.

Possible Homo sapiens genes, matched automatically to the figure's text: KCNK3, BMP10, CAV1
Possible Mus musculus genes, matched automatically to the figure's text: Kcnk3, Bmp10, Cav1, Smad5, Smad4
